MNXR146290: phosphatidyl-N-methylethanolamine N-methyltransferase

Reaction: S-adenosyl-L-homocysteine (MNXM1102167) + a phosphatidylcholine (MNXM726688) = S-adenosyl-L-methionine (MNXM1363767) + a phosphatidyl-N-dimethylethanolamine (MNXM739988)
Mass and charge balanced.
Compounds:
- S-adenosyl-L-homocysteine (MNXM1102167; chebi:57856), C14H20N6O5S, charge 0, SMILES NC1=NC=NC2=C1N=CN2[C@@H]1O[C@H](CSCC[C@H]([NH3+])C(=O)[O-])[C@@H](O)[C@H]1O
- a phosphatidylcholine (MNXM726688; metacycM:PHOSPHATIDYLCHOLINE), C10H19NO8P*2, charge 1, SMILES [*]C(=O)OC[C@H](COP(=O)(O)OCC[N+](C)(C)C)OC([*])=O
- S-adenosyl-L-methionine (MNXM1363767; chebi:59789), C15H23N6O5S, charge 1, SMILES C[S+](CC[C@H]([NH3+])C(=O)[O-])C[C@H]1O[C@@H](N2C=NC3=C2N=CN=C3N)[C@H](O)[C@@H]1O
- a phosphatidyl-N-dimethylethanolamine (MNXM739988; metacycM:CPD-160), C9H16NO8P*2, charge 0, SMILES [*]C(=O)OCC(COP(=O)(O)OCCN(C)C)OC([*])=O
EC numbers: 2.1.1.71 (phosphatidyl-N-methylethanolamine N-methyltransferase)

The same reaction in each source database:
- MetaCyc RXN4FS-2: S-adenosyl-L-methionine + a phosphatidyl-N-dimethylethanolamine => a phosphatidylcholine + S-adenosyl-L-homocysteine + H+
